Larp1: innate immunity interactions
Curated in InnateDB. Organism: Mus musculus.

Complex of 291 interactors (physical association; G3bp1 rna, Mug1 rna, Sepsecs rna, Kif24 rna, Rtn3 rna, Tmem210 rna, Bpifb5 rna, Bcas1 rna, Mamld1 rna, 4933411K16Rik rna, Mfge8 rna, Tead3 rna, Cope rna, P4htm rna, Dnttip1 rna, Rab11fip2 rna, Dnajc10 rna, Src rna, Fbxo28 rna, Fstl4 rna, Mrpl15 rna, Zc3h10 rna, Mob3b rna, Mt4 rna, Bdkrb1 rna, Hmox1 rna, 6030452D12Rik rna, Ubr3 rna, Ikbke rna, Ctnna1 rna, Dcaf7 rna, Kndc1 rna, Camk1g rna, Dcaf5 rna, Hira rna, Ranbp2 rna, Kpnb1 rna, Mink1 rna, BC025446 rna, 1700019G17Rik rna, Ddx17 rna, Taar9 rna, Pgf rna, Mapk8ip2 rna, Rps2 rna, Slc25a4 rna, Chid1 rna, Slc25a1 rna, Pycrl rna, Tmprss3 rna, Gm6460 rna, Draxin rna, Tnxb rna, Fus rna, Rangap1 rna, Stk17b rna, Gtpbp6 rna, Fgfr4 rna, Miox rna, 2310061C15Rik rna, Tnrc6c rna, Nlrc5 rna, Epn1 rna, Dlst rna, Neu1 rna, Asb13 rna, Rere rna, Luc7l2 rna, Srsf1 rna, Ccnc rna, Ebf4 rna, Chd4 rna, Mknk2 rna, Hadh rna, Scarf2 rna, 2310036O22Rik rna, Acsf2 rna, Cxcr4 rna, Ddi2 rna, Mtch2 rna, Zfp692 rna, Ifngr2 rna, March6 rna, Rundc3a rna, Snhg3 rna, Kpna2 rna, Sox15 rna, BC005537 rna, Hdac10 rna, Pcsk7 rna, Npm3 rna, Pfkl rna, Gabarap rna, Serpina10 rna, Ddx51 rna, Sdk2 rna, Csnk1g2 rna, Pi4ka rna, Rnf115 rna, Sumo3 rna, Gnpat rna, Masp2 rna, Tbrg4 rna, Vamp2 rna, Sdf2l1 rna, Alg9 rna, Cth rna, Parvg rna, Tssk5 rna, Sh3rf1 rna, Zranb2 rna, Sec24c rna, Recql5 rna, Psmd6 rna, Parl rna, Rsl24d1 rna, Rnf5 rna, Mdn1 rna, Rab4b rna, Rexo1 rna, Thumpd3 rna, Atp13a2 rna, Pou2af1 rna, Timm23 rna, Chd3 rna, Tmbim6 rna, Ifrd2 rna, Srsf5 rna, Gnas rna, Smg5 rna, Hnrnpab rna, Mal rna, Pex19 rna, Srpr rna, Rnf4 rna, Olfr1163 rna, Traf2 rna, Bap1 rna, Aspa rna, Shisa5 rna, Acaca rna, Ddx50 rna, Olfr684 rna, Rbx1 rna, Coq6 rna, Dtnb rna, Eif4g1 rna, Morc2a rna, Opn5 rna, Anapc2 rna, Lrrc33 rna, Rabggtb rna, Pdia6 rna, Tcf3 rna, Glt8d1 rna, Wdr61 rna, Inhbb rna, Adnp2 rna, Ilf3 rna, Ubp1 rna, Ranbp3 rna, R3hdm1 rna, Mcm7 rna, Xrn2 rna, Hiat1 rna, Mcm4 rna, Pa2g4 rna, P2rx4 rna, Dand5 rna, Slc29a1 rna, Elovl1 rna, Ccna2 rna, Rbm38 rna, Dtymk rna, Appbp2 rna, ORF61 rna, Mef2d rna, Mkrn1 rna, Tkt rna, Ddx49 rna, Dgkz rna, Amy1 rna, Nat10 rna, Ankzf1 rna, Cabin1 rna, Ptp4a2 rna, Lactb2 rna, Pml rna, Imp3 rna, Polr2d rna, Bst2 rna, Emd rna, 2010204K13Rik rna, D4Wsu53e rna, Lrrc71 rna, Rcl1 rna, Arhgap23 rna, Ahcy rna, Bhlhe40 rna, Cyb5r1 rna, Bag3 rna, Ivns1abp rna, Lphn1 rna, Ak2 rna, Spcs3 rna, Tug1 rna, Nedd8 rna, B4galt1 rna, Pitpnm2 rna, 2410001C21Rik rna, Actc1 rna, Rasal1 rna, Rnf123 rna, TDPOZ1 rna, 1300001I01Rik rna, Xrcc6bp1 rna, Rer1 rna, Cyb5b rna, Pcnp rna, Stmn1 rna, Nup62 rna, Gna11 rna, Ncapd2 rna, Dpp7 rna, Vipas39 rna, Arfgap1 rna, Cd72 rna, Mll2 rna, Klhdc2 rna, Mll3 rna, Rmnd1 rna, 2810008D09Rik rna, Wdr77 rna, Slc35c2 rna, Tlk2 rna, Pdcd6 rna, Irf3 rna, Rgl2 rna, Rrnad1 rna, Clk1 rna, BC005624 rna, Zcchc17 rna, Fermt3 rna, Dync1li1 rna, Ing4 rna, Ace rna, Mettl22 rna, Tef rna, Dnaja3 rna, Pafah1b3 rna, Pdcd11 rna, Atp2a1 rna, Sall1 rna, Ctsa rna, Atg4d rna, Rbm6 rna, Slc25a12 rna, Psmb7 rna, Dctn2 rna, Ino80 rna, Chtop rna, Fbxl3 rna, Bmi1 rna, Csnk1d rna, Arl1 rna, Clcn4-2 rna, Tuba3a rna, Oxct1 rna, Trim25 rna, Tbc1d23 rna, Pnp rna, Mbtd1 rna, Trim11 rna, Akt3 rna, Kif1c rna, Prpsap1 rna, Smap2 rna, Larp1 rna, Olfr456 rna, Supt4h1 rna, Spata2 rna, Uhrf1bp1l rna, Sae1 rna). rna immunoprecipitation, B cell, spleen, PMID 23553835